MNXR131690: glutaconate CoA-transferase

Reaction: propanoate + (2E)-glutaconyl-CoA = propanoyl-CoA + trans-glutaconate
Mass and charge balanced.
EC numbers: 2.8.3.12 (glutaconate CoA-transferase)

The same reaction in each source database:
- SABIO-RK 13026: Propanoate + Glutaconyl-1-CoA = Propanoyl-CoA + (E)-Glutaconate
